MNXR205609: reaction in the MetaNetX namespace

Reaction: N-retinylidene-N-retinylethanolamine (MNXM114152) + Phosphatidate-Ld-Pe-Pool (MNXM1563663) = N-Retinylidene-N-Retinyl-Alpha-Phosphatidylethanolamine (MNXM1563629) + H(+) (MNXM1) + H2O (WATER)
Mass and charge balanced.
Compounds:
- N-retinylidene-N-retinylethanolamine (MNXM114152; chebi:71980), C42H58NO, charge 1, SMILES CC1=C(/C=C/C(C)=C/C=C/C2=CC=[N+](CCO)C(/C=C(C)/C=C/C=C(C)/C=C/C3=C(C)CCCC3(C)C)=C2)C(C)(C)CCC1
- Phosphatidate-Ld-Pe-Pool (MNXM1563663; vmhM:HC02051), C5H7O8P*2, charge 0, SMILES [*]C(=O)OCC(COP(=O)(O)O)OC([*])=O
- N-Retinylidene-N-Retinyl-Alpha-Phosphatidylethanolamine (MNXM1563629; vmhM:CE6584), C47H62NO8P*2, charge 0, SMILES [*]C(=O)OC[C@H](COP(=O)([O-])OCC[N+]1=CC=C(/C=C/C=C(C)/C=C/C2=C(C)CCCC2(C)C)C=C1/C=C(C)/C=C/C=C(C)/C=C/C1=C(C)CCCC1(C)C)OC([*])=O
- H(+) (MNXM1; mnx:PROTON), H, charge 1, SMILES [H+]
- H2O (WATER; mnx:WATER), H2O, charge 0, SMILES [H]O[H]

The same reaction in each source database:
- VMH HMR_6693: Water + N-Retinylidene-N-Retinyl-Alpha-Phosphatidylethanolamine => N-retinylidene-N-retinylethanolamine + Phosphatidate-Ld-Pe-Pool
